Left side:
- NADP(+) [NADP(3−)]: CHEBI:58349; formula C21H25N7O17P3, charge -3; SMILES NC(=O)c1ccc[n+]([C@@H]2O[C@H](COP(=O)([O-])OP(=O)([O-])OC[C@H]3O[C@@H](n4cnc5c(N)ncnc54)[C@H](OP(=O)([O-])[O-])[C@@H]3O)[C@@H](O)[C@H]2O)c1
- H2O [water]: CHEBI:15377; formula H2O, charge 0; SMILES O
Right side:
- adenosine 2',5'-bisphosphate [adenosine 2',5'-bisphosphate(4−)]: CHEBI:194156; formula C10H11N5O10P2, charge -4; SMILES Nc1ncnc2c1ncn2[C@@H]1O[C@H](COP(=O)([O-])[O-])[C@@H](O)[C@H]1OP(=O)([O-])[O-]
- beta-nicotinamide D-ribonucleotide [NMN−]: CHEBI:14649; formula C11H14N2O8P, charge -1; SMILES NC(=O)c1ccc[n+]([C@@H]2O[C@H](COP(=O)([O-])[O-])[C@@H](O)[C@H]2O)c1
- 2 x H(+) [hydron]: CHEBI:15378; formula H, charge 1; SMILES [H+]
Reaction SMILES (left to right): NC(=O)C1=CC=C[N+]([C@@H]2O[C@H](COP(=O)([O-])OP(=O)([O-])OC[C@H]3O[C@@H](N4C=NC5=C4N=CN=C5N)[C@H](OP(=O)([O-])[O-])[C@@H]3O)[C@@H](O)[C@H]2O)=C1.[H]O[H]>>NC1=NC=NC2=C1N=CN2[C@@H]1O[C@H](COP(=O)([O-])[O-])[C@@H](O)[C@H]1OP(=O)([O-])[O-].NC(=O)C1=C[N+]([C@@H]2O[C@H](COP(=O)([O-])[O-])[C@@H](O)[C@H]2O)=CC=C1.[H+].[H+]
Status: approved, chemically balanced.

Enzymes curated in Swiss-Prot (1 proteins, 1 organisms):
- Triticum aestivum (Wheat): NPP, Nucleotide pyrophosphatase/phosphodiesterase 1 (D9YT79; physiological direction left-to-right; experimental)

These participants make up RHEA:85939: NADP(+) + H2O = adenosine 2',5'-bisphosphate + beta-nicotinamide D-ribonucleotide + 2 H(+)
Comment: Cited in: DOI=10.1016/j.jcs.2010.01.009 Joye I.J., Belien T., Brijs K., Proost P., Soetaert W., Delcour J.A. Characterisation of the first wheat (Triticum aestivum L.) nucleotide pyrophosphatase/phosphodiesterase resembling mammalian counterparts. J. Cereal Sci. 51:326-336 (2010)
